# hsa-miR-4508

Organism: Mus musculus
Source: miRTarBase
Content: experimentally tested microRNA to target interactions; genes are those of the organism named

Weak evidence from HITS-CLIP聽, PMID 24038734 (1):
Cers1
